alpha-Santonin (cpd01488) in ModelSEED biochemistry

formula C15H18O3, charge 0, mass 246.0; SMILES CC1=C2[C@H]3OC(=O)[C@@H](C)[C@@H]3CC[C@@]2(C)C=CC1=O; InChIKey XJHDMGJURBVLLE-BOCCBSBMSA-N

Synonyms: (-)-Santonin; (-)-alpha-Santonin; (11S)-6alpha-hydroxy-3-oxoeudesma-1,4-dien-12-oic acid gamma-lactone; (3S,3aS,5aS,9bS)-3,5a,9-trimethyl-3a,5,5a,9b-tetrahydronaphtho[1,2-b]furan-2,8(3H,4H)-dione; 6alpha-hydroxy-3-oxo-11-epiisoeusantona-1,4-dienic acid gamma-lactone; Santoninic anhydride

KEGG C02206; MetaCyc ALPHA-SANTONIN; ChEBI 16363

Formed in:
- NAD + 1,2-Dihydrosantonin <=> NADH + H+ + alpha-Santonin (rxn02738, EC 1.3.1.47)
- NADP + 1,2-Dihydrosantonin <=> NADPH + H+ + alpha-Santonin (rxn02739, EC 1.3.1.47)
- 1,2-Dihydrosantonin + NAD-P-OR-NOP <=> H+ + alpha-Santonin + NADH-P-OR-NOP (rxn19148, EC 1.3.1.47)